Regulon: ArgR regulon
Organism: Kytococcus sedentarius DSM 20547
Source: RegPrecise 3
Regulator type: Transcription factor
Regulation mode: repressor (activator)
Size: 4 genes in 1 operons
Method: comparative genomics reconstruction; positions are relative to the first gene's start codon
Biological process: Arginine biosynthesis
Effector: Arginine
Regulator family: ArgR
Regulator locus tag: Ksed_10120
Regulog: ArgR - Micrococcineae

Regulated operons:
Operon argF-argR-argG-argH
  Site: CTGCATGTTTTTGCAC at -47 (score 4.4)
  argF (Ksed_10130): Ornithine carbamoyltransferase (EC 2.1.3.3)
  argR (Ksed_10120): Arginine metabolism transcriptional regulator ArgR, ArgR family
  argG (Ksed_10110): Argininosuccinate synthase (EC 6.3.4.5)
  argH (Ksed_10100): Argininosuccinate lyase (EC 4.3.2.1)
